Phosphate monoester (cpd11818) in ModelSEED biochemistry

formula HO4PR, charge -1, mass 97.0; SMILES *OP(=O)([O-])O

Synonyms: Orthophosphoric monoester; Orthophosphoric monoester (2-); Orthophosphoric monoester(2-); [a pyruvate, water dikinase]-phosphate; a monosaccharide 1-phosphate; a monoterpenyl phosphate; a phosphate monoester; an isoprenoid phosphate

KEGG C01153; MetaCyc Isoprenoid-Phosphates, Monoterpenol-phosphates, pyruvate-water-dikinase-P; ChEBI 140358, 67140, 68546

Formed in:
- ADP + Alcohol <=> AMP + Phosphate monoester (rxn47565, EC 2.7.11.33)
Consumed in:
- H2O + Phosphate monoester <=> Phosphate + Alcohol + H+ (rxn05874, EC 3.1.3.1, 3.1.3.2)
- Phosphate + Phosphate monoester <=> PPi + Alcohol (rxn45850, EC 2.7.4.28)
- UTP + Phosphate monoester <=> PPi + UDP-sugar (rxn48816)